# IGF-IGFR-PI3K-NFKB signaling pathway
KEGG network element N00182, Homo sapiens
Type: Reference

[Definition]
IGF1 -> IGF1R -> PI3K -> PIP3 -> AKT -> IKK -> NFKBIA -> NFKB

[Steps]
Step 1: IGF1 activates IGF1R.
Step 2: IGF1R activates PI3K (PIK3CA, PIK3CB, PIK3CD).
Step 3: PI3K leads to PIP3 (Phosphatidylinositol-3, 4, 5-trisphosphate).
Step 4: PIP3 activates AKT (AKT1, AKT2, AKT3).
Step 5: AKT activates IKK (CHUK+IKBKB+IKBKG).
Step 6: IKK acts upstream of NFKBIA.
Step 7: NFKBIA acts upstream of NFKB (NFKB1+RELA).

[Metabolites]
* Phosphatidylinositol-3,4,5-trisphosphate (C05981)

[Genes]
* IGF1; insulin like growth factor 1 (GeneID 3479)
* IGF1R; insulin like growth factor 1 receptor (GeneID 3480)
* PIK3CA; phosphatidylinositol-4,5-bisphosphate 3-kinase catalytic subunit alpha (GeneID 5290)
* PIK3CB; phosphatidylinositol-4,5-bisphosphate 3-kinase catalytic subunit beta (GeneID 5291)
* PIK3CD; phosphatidylinositol-4,5-bisphosphate 3-kinase catalytic subunit delta (GeneID 5293)
* AKT1; AKT serine/threonine kinase 1 (GeneID 207)
* AKT2; AKT serine/threonine kinase 2 (GeneID 208)
* AKT3; AKT serine/threonine kinase 3 (GeneID 10000)
* CHUK; conserved helix-loop-helix ubiquitous kinase (GeneID 1147)
* IKBKB; inhibitor of nuclear factor kappa B kinase subunit beta (GeneID 3551)
* IKBKG; inhibitor of nuclear factor kappa B kinase subunit gamma (GeneID 8517)
* NFKBIA; NFKB inhibitor alpha (GeneID 4792)
* NFKB1; nuclear factor kappa B subunit 1 (GeneID 4790)
* RELA; RELA proto-oncogene, NF-kB subunit (GeneID 5970)

[Network maps]
* PI3K signaling (nt06214)
* PI3K signaling (viruses) (nt06114)
* Kaposi sarcoma-associated herpesvirus (KSHV) (nt06164)

[Pathways]
* PI3K-Akt signaling pathway (hsa04151)

[References]
* Salminen A and Kaarniranta K. Insulin/IGF-1 paradox of aging: regulation via AKT/IKK/NF-kappaB signaling. Cell Signal 22:573-7 (2010) doi:10.1016/j.cellsig.2009.10.006
* Jimenez Del Rio M and Velez-Pardo C. Insulin-like growth factor-1 prevents Abeta[25-35]/(H2O2)- induced apoptosis in lymphocytes by reciprocal NF-kappaB activation and p53 inhibition via PI3K-dependent pathway. Growth Factors 24:67-78 (2006) doi:10.1080/08977190500361788
* Bai D et al. Akt-mediated regulation of NFkappaB and the essentialness of NFkappaB for the oncogenicity of PI3K and Akt. Int J Cancer 125:2863-70 (2009) doi:10.1002/ijc.24748
